N1-Citryl-N4-acetyl-N4-hydroxy-1-aminopropane
KEGG compound C23097

## Properties
- Formula: C11H18N2O8
- Exact mass: 306.1063
- Mol weight: 306.27

## Pathways
- Biosynthesis of various siderophores (map00975)
- Metabolic pathways (map01100)
- Biosynthesis of secondary metabolites (map01110)

## Modules
- Schizokinen biosynthesis, glutamate => schizokinen (M01054)

## Cross-references
- PubChem: 520621139
